Automatic matches of the figure's words to Homo sapiens gene names (unchecked): ATM, MDM2, CDC25A, CDC25C, BRCA1, MDC1, RAD50, MRE11, FANCD2, CDK2

Caption: ATM activation in response to DNA DSBs. ATM kinase activity increases immediately after DSBs occur in DNA following exposure to IR. ATM mediates the early stages of the rapid induction of several signaling pathways, which include activation of the DNA-DSB pathway, regulation of the cell-cycle checkpoint controls, activation of stress responses and maintenance of telomeres. ‘P’ with solid arrows indicates reported phosphorylation events; dashed arrows represent possible signaling steps and do not imply direct interaction between proteins; ‘C’ indicates sequestering in cytoplasm; ‘R’ indicates repair complexes; and ‘T’ indicates a role for the protein in telomere metabolism. BRCA1, breast cancer susceptibility gene product 1; c-Abl, Abelson protein tyrosine kinase; CDK, cyclin-dependent kinase; CHK, checkpoint kinase; FANCD2, Fanconi anaemia protein; JNK, Jun N-terminal protein kinase; MRE11, meiotic recombination 11 gene product; MDM2, ‘mouse double minute 2’ (p53-binding protein); NBS1, Nijmegen breakage syndrome 1 protein (p95); SMC1, ‘structural maintenance of chromosome’ 1; RAD50, a radiation-damage-repair-associated protein; TRF1, telomere-repeat-finding factor 1; hTERT, human catalytic unit of telomerase; hMOF, the human ortholog of the Drosophila MOF gene (males absent on the first); hSSB1, the human ssDNA-binding protein 1; KAP1, KRAB-associated protein.
Paper: Chromatin remodeling finds its place in the DNA double-strand break response. Tej K. Pandita, et al. Nucleic Acids Res. 2009 Apr;37(5):1363-1377. PMC2655678, F1
Pathway figure: ATM activation in response to DNA DSBs
